Organism: Listeria innocua serovar 6a (strain ATCC BAA-680 / CLIP 11262)

Sub-pathway: (S)-lactate from pyruvate
Step 1 of 1: L-lactate dehydrogenase 1, gene ldh1 (lin0242), UniProt Q92F65, EC 1.1.1.27
  (S)-lactate + NAD(+) = pyruvate + NADH + H(+) [RHEA:23444]
  Regulation: Allosterically activated by fructose 1,6-bisphosphate (FBP).
  Location: Cytoplasm
  Function: Catalyzes the conversion of lactate to pyruvate.
  Evidence for the pathway: by sequence model
Step 1 of 1: L-lactate dehydrogenase 2, gene ldh2 (lin1569), UniProt Q92BI0, EC 1.1.1.27
  (S)-lactate + NAD(+) = pyruvate + NADH + H(+) [RHEA:23444]
  Location: Cytoplasm
  Evidence for the pathway: by sequence model

Pathway: pyruvate fermentation to lactate (fermentation) in Listeria innocua serovar 6a (strain ATCC BAA-680 / CLIP 11262).
